Organism: Arabidopsis thaliana
Source: AraCyc 15.0

Reaction steps:
1. methylglyoxal + glutathione => (R)-S-lactoylglutathione (EC 4.4.1.5)
   enzyme: lactoylglutathione lyase, encoded by AT1G08110.4, AT2G32090.1, AT1G67280.1, AT2G28420.1, AT3G02720.1, AT1G11840.6; evidence: computational
2. (R)-S-lactoylglutathione + H2O => H+ + glutathione + (R)-lactate (EC 3.1.2.6)
   enzyme: hydroxyacylglutathione hydrolase, encoded by GLX2-1 (AT2G43430.1); evidence: experimental, PMID 9349270
   enzyme: hydroxyacylglutathione hydrolase, encoded by GLX2-2 (AT3G10850.1); Km (R)-S-lactoylglutathione 98 µM; evidence: experimental, PMID 9065762
   enzyme: hydroxyacylglutathione hydrolase, encoded by GLX2-5 (AT2G31350.1); Km (R)-S-lactoylglutathione 391 µM; evidence: computational, experimental, PMID 16227621
   enzyme: hydroxyacylglutathione hydrolase, encoded by AT1G06130.1; evidence: computational
3. a ubiquinone + (R)-lactate [in] => an ubiquinol + pyruvate [in] (EC 1.1.5; location: inner membrane (sensu Gram-negative Bacteria))
   enzyme: D-lactate dehydrogenase, encoded by GDH (AT5G06580.1); cofactors: FAD; Km (R)-lactate 164 µM; evidence: experimental, PMID 19586914

Genes (11): AT1G08110, AT2G32090, AT1G67280, GLYI8, DJ1D, GLX1, GLX2-1, GLY2, GLX2-5, GLX2-4, AT5G06580

This is the pathway methylglyoxal degradation I

Identifier: PWY-5386
Pathway class: Methylglyoxal Detoxification
Evidence: experimental
References: PMID 16227621, 9349270

Summary:
General Information:

The glyoxalase system consists of two enzymes, lactoylglutathione lyase (glyoxalase I, EC 4.4.1.5) and hydroxyacylglutathione hydrolase (glyoxalase II, EC 3.1.2.6) that act coordinately to convert a variety of α-keto aldehydes into hydroxyacids in the presence of glutathione. Glyoxalase I, a Zn(II) or Ni(II) metalloprotein, is capable of forming (2-hydroxyacyl)-glutathione from a variety of α-ketoaldehydes in the presence of glutathione. These glutathione thiolesters are then hydrolyzed by glyoxalase II to form free hydroxyacids and simultaneously regenerate glutathione. The glyoxalase system has been found in all organisms studied to date; however, its exact role in the cell has still not been clearly defined. Although glyoxalase I and II can utilize a number of 2-oxoaldehydes, the primary physiological substrate of the glyoxalase system appears to be methylglyoxal (MG), a cytotoxic compound formed primarily as a byproduct of carbohydrate and lipid metabolism [PMID 2021650, 7213621, 8805566]. MG is both mutagenic and cytotoxic: it reacts with DNA to form modified guanylate residues and interstrand crosslinks; MG also reacts with proteins to form glycosylamine derivatives of arginine and lysine and hemithioacetals with cysteines. Therefore it has been postulated that one of the main roles of the glyoxalase system is the glutathione-based detoxification of MG.
